Ortholog: filamin-A-interacting protein 1
KEGG ortholog K27698
Symbol: FILIP1

Diseases
  Congenital neuromuscular disorder with dysmorphic facies (H02742)

Functional classification
  KEGG Orthology (KO) > Brite Hierarchies > Protein families: signaling and cellular processes > Cytoskeleton proteins
  Cytoskeleton proteins > Eukaryotic cytoskeleton proteins > Actin filaments / Microfilaments > Actin-binding proteins > Others

Genes in model organisms
  Homo sapiens (human): FILIP1
  Mus musculus (house mouse): Filip1
  Rattus norvegicus (rat): Filip1
  Danio rerio (zebrafish): filip1b, filip1a

References
  Nagano T et al. Filamin A-interacting protein (FILIP) regulates cortical cell migration out of the ventricular zone. Nat Cell Biol 4:495-501 (2002) PMID:12055638
